Organism: Homo sapiens
Source: DisGeNet, disease

Members (3):
1. SLC36A2, SLC6A19, SLC6A20

Category: HYPERGLYCINURIA (disorder)